Organism: Campylobacter jejuni (strain RM1221)

Member: Fructose-1,6-bisphosphatase class 1, gene fbp (CJE0927), UniProt Q5HUV6, EC 3.1.3.11
  beta-D-fructose 1,6-bisphosphate + H2O = beta-D-fructose 6-phosphate + phosphate [RHEA:11064]
  Cofactors: Mg(2+)
  Location: Cytoplasm
  Evidence for the pathway: by sequence model
Member: Phosphoenolpyruvate carboxykinase (ATP), gene pckA (CJE1010), UniProt Q5HUM7, EC 4.1.1.49
  oxaloacetate + ATP = phosphoenolpyruvate + ADP + CO2 [RHEA:18617]
  Cofactors: Mn(2+)
  Location: Cytoplasm
  Evidence for the pathway: by sequence model
Member: Triosephosphate isomerase, gene tpiA (CJE1588), UniProt Q5HT16, EC 5.3.1.1
  D-glyceraldehyde 3-phosphate = dihydroxyacetone phosphate [RHEA:18585]
  Location: Cytoplasm
  Function: Involved in the gluconeogenesis. Catalyzes stereospecifically the conversion of dihydroxyacetone phosphate (DHAP) to D-glyceraldehyde-3-phosphate (G3P).
  Evidence for the pathway: by sequence model

Pathway: gluconeogenesis (carbohydrate biosynthesis) in Campylobacter jejuni (strain RM1221).
